iron reduction and absorption in an organism that the file does not name
Subsystem of OptFlux repository model iCyj826, a genome-scale metabolic model of an organism that the file does not name. It holds 1 reaction and 1 gene.
The model file names no subsystems; reactions are grouped by the subsystem or pathway that their identifiers have in BiGG, VMH, KEGG or MetaCyc, so a group may be only a fragment of its pathway.

1. NADH:Fe2+ oxidoreductase (rxn00068), EC 1.16.1.7
   NADH + 2 fe3 -> NAD + H+ + 2 Fe2+  (cytosol)
   Genes: Cyan7822_0406